Target: SNAPC2
Organism: Homo sapiens
Identifier: Q13487
Protein name: snRNA-activating protein complex subunit 2

Regulation collected from pathway and interaction resources:
Binding partners, no direction known: SNAPC4 [HINT, HPRD; PMID 11056176, 33961781, 9418884]; TBP [BioGRID, DIP, HINT, HPRD, SPIKE; PMID 8633057, 8524284, 16713569]

Intercellular roles and location: intracellular